Reaction: 3beta-hydroxyandrost-5-en-17-one (MNXM731293) [side 1] = 3beta-hydroxyandrost-5-en-17-one (MNXM731293) [side 2]
Mass and charge balanced. Transport between compartments.
Compounds:
- 3beta-hydroxyandrost-5-en-17-one (MNXM731293; chebi:28689), C19H28O2, charge 0, SMILES C[C@]12CC[C@H](O)CC1=CC[C@@H]1[C@@H]2CC[C@]2(C)C(=O)CC[C@@H]12

The same reaction in each source database:
- BiGG: Dehydroepiandrosterone [cytosol] = Dehydroepiandrosterone [endoplasmic reticulum]
- BiGG: Dehydroepiandrosterone [model boundary] = Dehydroepiandrosterone [extracellular]
- VMH: 3beta-hydroxyandrost-5-en-17-one [endoplasmic reticulum] => 3beta-hydroxyandrost-5-en-17-one [cytosol]

Names: Dehydroepiandrosterone transport; Exchange of 3Beta-Hydroxyandrost-5-En-17-One

Source identifiers: BiGG DHEAtr, BiGG EX_dhea_e, VMH DHEAtr
MetaNetX MNXR97398
